Sarma2012 - Interaction topologies of MAPK cascade (M1_K1_USEQ_short_duration_signal) (BioModels MODEL1204280009)

Publication: PMID 22748295

Sarma2012 - Interaction topologies of MAPK cascade (M1_K1_USEQ_short_duration_signal)
The paper presents the various interaction topologies between the kinases and phosphatases of MAPK cascade. They are represented as M1, M2, M3 and M4. The kinases of the cascades are MKKK, MKK and MK, and Phos1, Phos2 and Phos3 are phosphatases of the system. All three kinases in a M1 type network have specific phosphatases Phos1, Phos2 and Phos3 for the dephosphorylation process. In a M2 type system, kinases MKKK and MKK are dephosphorylated by Phos1 and MK is dephosphorylated by Phos2. The architecture of system like M3 is such that MKKK gets dephosphorylated by Phos1, whereas Phos2 dephosphorylates both MKK and MK. Finally, the MAPK cascade exhibiting more complex design of interaction such as M4 is such that MKKK and MKK are dephosphorylated by Phos1 whereas MKK and MK are dephosphorylated by Phos2. In addition, as it is plausible that the kinases can sequester their respective phosphatases by binding to them, this is considered in the design of the systems (PSEQ-sequestrated system; USEQ-Unsequestrated system). The robustness of different interaction designs of the systems is checked, considering both MichaelisMenten type kinetics (K1) and elementary mass action kinetics (K2). In the living systems, the MAPK cascade transmit both short and long duration signals where short duration signals trigger proliferation and long duration signals trigger cell differentiation. These signal variants are considered to interpret the systems behaviour. It is also tested how the robustness and signal response behaviour of K2 models are affected when K2 assumes quasi steady state (QSS). The combinations of the above variants resulted in 40 models (MODEL1204280001-40). All these 40 models are available from BioModels Database .
Models that correspond to type M4 with mass-action kinetics K2, in four condition 1) USEQ [ MODEL1204280020 - M4_K2_USEQ], 2) PSEQ [ MODEL1204280024 - M4_K2_PSEQ], 3) QSS_USEQ [ MODEL1204280036 - M4_K2_QSS_USEQ] and 4) QSS_PSEQ [ MODEL1204280040 - M4_K2_QSS_PSEQ] are available from the curated branch. The remaining 36 models can be accessed from the non-curated branch.
This model [ MODEL1204280009 - M1_K1_USEQ_short_duration_signal] correspond to type M1 with MichaelisMenton type kinetics K1, in short_duration_signal and USEQ (Unsequestrated) condition. This model can accessed from the non-curated branch of BioModels Database .
This model is described in the article:
Different designs of kinase-phosphatase interactions and phosphatase sequestration shapes the robustness and signal flow in the MAPK cascade.
Sarma U, Ghosh I.
BMC Syst Biol. 2012 Jul 2;6(1):82.
Abstract:
ABSTRACT:
BACKGROUND: The three layer mitogen activated protein kinase (MAPK) signaling cascade exhibits different designs of interactions between its kinases and phosphatases. While the sequential interactions between the three kinases of the cascade are tightly preserved, the phosphatases of the cascade, such as MKP3 and PP2A, exhibit relatively diverse interactions with their substrate kinases. Additionally, the kinases of the MAPK cascade can also sequester their phosphatases. Thus, each topologically distinct interaction design of kinases and phosphatases could exhibit unique signal processing characteristics, and the presence of phosphatase sequestration may lead to further fine tuning of the propagated signal. RESULTS:
We have built four models of the MAPK cascade, each model with identical kinase-kinase interactions but unique kinases-phosphatases interactions. Our simulations unravelled that MAPK cascade's robustness to external perturbations is a function of nature of interaction between its kinases and phosphatases. The cascade's output robustness was enhanced when phosphatases were sequestrated by their target kinases. We uncovered a novel implicit/hidden negative feedback loop from the phosphatase MKP3 to its upstream kinase Raf-1, in a cascade resembling the B cell MAPK cascade. Notably, strength of the feedback loop was reciprocal to the strength of phosphatases' sequestration and stronger sequestration abolished the feedback loop completely. An experimental method to verify the presence of the feedback loop is also proposed. We further showed, when the models were activated by transient signal, memory (total time taken by the cascade output to reach its unstimulated level after removal of signal) of a cascade was determined by the specific designs of interaction among its kinases and phosphatases. CONCLUSIONS:
Differences in interaction designs among the kinases and phosphatases can differentially shape the robustness and signal response behaviour of the MAPK cascade and phosphatase sequestration dramatically enhances the robustness to perturbations in each of the cascade. An implicit negative feedback loop was uncovered from our analysis and we found that strength of the negative feedback loop is reciprocally related to the strength of phosphatase sequestration. Duration of output phosphorylation in response to a transient signal was also found to be determined by the individual cascade's kinase-phosphatase interaction design.

Compartments: compartment (size 1)

Species
- MKKK: symbol species_1; initial 300
- MKKK_P: symbol species_2; initial 0
- MKK: symbol species_3; initial 1200
- MKK_P: symbol species_4; initial 0
- MKK_PP: symbol species_5; initial 0
- MK: symbol species_6; initial 1200
- MK_P: symbol species_7; initial 0
- MK_PP: symbol species_8; initial 0
- P1: symbol species_9; initial 100
- P2: symbol species_10; initial 100
- P3: symbol species_11; initial 200
- Sig: symbol species_12; initial 10

Reactions
1. 1: MKKK => MKKK_P
   modifiers: Sig (raises the rate), MKKK
   rate = compartment_1 * function_1(species_1, parameter_1, k1, species_12)
   with k1 = 0.2
2. 2: MKKK_P => MKKK
   modifiers: P1 (raises the rate), MKKK, MKKK_P
   rate = compartment_1 * function_2(species_2, parameter_2, k2, species_9, species_1, parameter_3)
   with k2 = 0.01
3. 4: MKK_P => MKK_PP
   modifiers: MKKK_P (raises the rate), MKK (lowers the rate), MKK_P
   rate = compartment_1 * function_4(k4, species_2, species_4, parameter_7, species_3, parameter_6)
   with k4 = 0.1
4. 5: MKK_PP => MKK_P
   modifiers: MKK_P, MKK, P2 (raises the rate), MKK_PP
   rate = compartment_1 * function_5(k5, species_5, parameter_8, species_4, species_3, species_10, parameter_9, parameter_4)
   with k5 = 0.1
5. 6: MKK_P => MKK
   modifiers: MKK_PP (lowers the rate), MKK, P2 (raises the rate), MKK_P
   rate = compartment_1 * function_6(k6, species_4, parameter_9, species_5, species_3, species_10, parameter_8, parameter_4)
   with k6 = 0.1
6. 7: MK => MK_P
   modifiers: MKK_PP (raises the rate), MK_P, MK
   rate = compartment_1 * function_7(k7, species_5, species_6, parameter_10, species_7, parameter_11)
   with k7 = 0.1
7. 8: MK_P => MK_PP
   modifiers: MKK_PP (raises the rate), MK (lowers the rate), MK_P
   rate = compartment_1 * function_8(k7, species_5, species_7, parameter_11, species_6, parameter_10)
   with k7 = 0.1
8. 9: MK_PP => MK_P
   modifiers: MK_P, MK (lowers the rate), P3 (raises the rate), MK_PP
   rate = compartment_1 * function_9(k9, species_8, parameter_12, species_7, species_6, species_11, parameter_13, parameter_5)
   with k9 = 0.1
9. 10: MK_P => MK
   modifiers: MK_PP, MK, P3 (raises the rate), MK_P
   rate = compartment_1 * function_10(k10, species_7, parameter_13, species_8, species_6, species_11, parameter_12, parameter_5)
   with k10 = 0.1
10. 3: MKK => MKK_P
   modifiers: MKKK_P (raises the rate), MKK_P, MKK
   rate = compartment_1 * function_3(k3, species_2, species_3, parameter_6, species_4, parameter_7)
   with k3 = 0.1

Functions
- function_10(k10, MK_P, K10, MK_PP, MK, P3, K9, Kse3) = k10 * P3 * MK_P / K10 / (1 + MK / K9 + MK_P / K10 + MK_PP / Kse3)
- function_1(MKKK, K1, k1, Sig) = k1 * Sig * MKKK / (K1 + MKKK)
- function_2(MKKK_P, K2, k2, P1, MKKK, Kse1) = k2 * P1 * MKKK_P / K2 / (1 + MKKK_P / K2 + MKKK / Kse1)
- function_3(k3, MKKK_P, MKK, K3, MKK_P, K4) = k3 * MKKK_P * MKK / K3 / (1 + MKK / K3 + MKK_P / K4)
- function_4(k4, MKKK_P, MKK_P, K4, MKK, K3) = k4 * MKKK_P * MKK_P / K4 / (1 + MKK / K3 + MKK_P / K4)
- function_5(k5, MKK_PP, K5, MKK_P, MKK, P2, K6, Kse2) = k5 * P2 * MKK_PP / K5 / (1 + MKK_PP / K5 + MKK_P / K6 + MKK / Kse2)
- function_6(k6, MKK_P, K6, MKK_PP, MKK, P2, K5, Kse2) = k6 * P2 * MKK_P / K6 / (1 + MKK_PP / K5 + MKK_P / K6 + MKK / Kse2)
- function_7(k7, MKK_PP, MK, K7, MK_P, K8) = k7 * MKK_PP * MK / K7 / (1 + MK / K7 + MK_P / K8)
- function_8(k7, MKK_PP, MK_P, K8, MK, K7) = k7 * MKK_PP * MK_P / K8 / (1 + MK / K7 + MK_P / K8)
- function_9(k9, MK_PP, K9, MK_P, MK, P3, K10, Kse3) = k9 * P3 * MK_PP / K9 / (1 + MK / K9 + MK_P / K10 + MK_PP / Kse3)

Parameters
parameter_1 (K1) = 30; parameter_2 (K2) = 30; parameter_3 (Kse1) = 3e+51; parameter_4 (Kse2) = 3e+51; parameter_5 (Kse3) = 3e+51; parameter_6 (K3) = 30; parameter_7 (K4) = 30; parameter_8 (K5) = 30; parameter_9 (K6) = 30; parameter_10 (K7) = 30; parameter_11 (K8) = 30; parameter_12 (K9) = 30
parameter_13 (K10) = 30

Events
- event_1: when time > 600, set species_12 = 0